Organism: Homo sapiens
Source: DisGeNet, disease

Members (5):
1. HIF1A, IRAK1, IRAK4, NOS2, VEGFA

Category: Anoxia-Ischemia, Brain